Protein: MRPL10 (mitochondrial ribosomal protein L10)
Species: Bos taurus
Database: PhosphoSitePlus regulatory sites
Protein type: Mitochondrial; Ribosomal; Translation
UniProt: Q3MHY7

Modified sites with a known effect (4):
- K46 acetylation: VMHFERQkLMAVTEY | process: translation, induced | note: downregulates protein synthesis | PMID 20042612
- K162 acetylation: VSEEPKVkEMVRILK | domain Ribosomal_L10 | process: translation, induced | note: downregulates protein synthesis | PMID 20042612
- K169 acetylation: KEMVRILkSVPFLPL | domain Ribosomal_L10 | process: translation, induced | note: downregulates protein synthesis | PMID 20042612
- K196 acetylation: QGFINYSkLPSLALA | process: translation, induced | note: downregulates protein synthesis | PMID 20042612
